acetaldehyde dehydrogenase
KEGG ortholog K04073
Symbol: mhpF
EC: 1.2.1.10

[Reactions catalysed]
* Acetaldehyde + CoA + NAD+ <=> Acetyl-CoA + NADH + H+ (R00228)
* Butanal + CoA + NAD+ <=> Butanoyl-CoA + NADH + H+ (R01172)

[Pathways]
* Phenylalanine metabolism (map00360)
* Benzoate degradation (map00362)
* Pyruvate metabolism (map00620)
* Dioxin degradation (map00621)
* Xylene degradation (map00622)
* Butanoate metabolism (map00650)
* Metabolic pathways (map01100)
* Microbial metabolism in diverse environments (map01120)
* Degradation of aromatic compounds (map01220)

[Modules]
* Trans-cinnamate degradation, trans-cinnamate => acetyl-CoA (M00545)
* Catechol meta-cleavage, catechol => acetyl-CoA / 4-methylcatechol => propanoyl-CoA (M00569)

[Functional classification]
* Enzymes > 1. Oxidoreductases > 1.2  Acting on the aldehyde or oxo group of donors > 1.2.1  With NAD+ or NADP+ as acceptor > 1.2.1.10  acetaldehyde dehydrogenase (acetylating)
* Dioxygenases [br01602.html] > Dioxygenases in aromatic ring cleavage

[Genes in model organisms]
* Escherichia coli K-12 MG1655: mhpF
* Mycobacterium tuberculosis H37Rv: hsaG

[Cross-references]
* COG: COG4569
* GO: 0008774

[References]
* Lee SJ et al. Coupled expression of MhpE aldolase and MhpF dehydrogenase in Escherichia coli. Biochem Biophys Res Commun 346:1009-15 (2006) doi:10.1016/j.bbrc.2006.06.009
* Baker P et al. Protein-protein interactions and substrate channeling in orthologous and chimeric aldolase-dehydrogenase complexes. Biochemistry 51:1942-52 (2012) PMID:22316175 [EC:1.2.1.10 1.2.1.87]
